Reaction: PMF [side 1] + 6-O-alpha-D-glucopyranosyl-beta-D-fructofuranose [side 1] = PMF [side 2] + 6-O-alpha-D-glucopyranosyl-beta-D-fructofuranose [side 2]
Mass and charge balanced. Transport between compartments.

The same reaction in each source database:
- BiGG: H+ [cytosol] + Palatinose C12H22O11 [cytosol] = H+ [extracellular] + Palatinose C12H22O11 [extracellular]
- ModelSEED: H+ [outside] + Palatinose [outside] = H+ [inside] + Palatinose [inside]

Names: Palatinose transport in via proton symport; PALAt2

Source identifiers: BiGG PALAt2, ModelSEED rxn05629
MetaNetX MNXR102339
